Pathway figure: Proposed function of CDK1 in regulating pluripotency
Paper: CDK1-PDK1-PI3K/Akt signaling pathway regulates embryonic and induced pluripotency. Xiao Qi Wang, et al. Cell Death Differ. 2017 Jan;24(1):38-48. PMC5260505, F6
Candidate Homo sapiens genes, from OCR of the figure and alias matching: CDK1, SMAD2, PDK1, GSK3B

Caption: A proposed function of CDK1 in regulating pluripotency. (a) The correlation of CDK1 activity with embryonic development, cell cycle, and self-renewal/differentiation. (b) Model of the CDK1-PDK1-PI3K/Akt kinase pathway for self-renewal and differentiation. CDK1 maintains phosphorylation of PDK1 and hyperactive Akt (indicated by +) for self-renewal via inhibiting pERK and maintaining GSK3β activity. Upon the reduction of CDK1 activity, the phosphorylation of PDK1 and Akt is sequentially suppressed (indicated by −); ERK inhibition is relieved to suppress GSK3β kinase, which results in stabilization of β-catenin. Subsequently, pSMAD2/3 and Wnt effectors cooperate to promote differentiation
